Methionine Metabolism in Lactococcus lactis
Subsystem of Flahaut2013 - Genome-scale metabolic model of L.lactis (MG1363) (BioModels MODEL1310300000), a genome-scale metabolic model of Lactococcus lactis. It holds 7 reactions and 5 genes.

1. adenosylhomocysteine nucleosidase (AHCYSNS), EC 3.2.2.9
   S Adenosyl L homocysteine + H2O -> Adenine + S Ribosyl L homocysteine  (cytoplasm)
   Genes: llmg_2073

2. 5 methyltetrahydropteroyltriglutamate homocysteine S methyltransferase (MTHPTGHM)
   5 Methyltetrahydropteroyltri L glutamate + L_Homocysteine -> L_Methionine + Tetrahydropteroyltri L glutamate  (cytoplasm)
   Genes: llmg_1225

3. methionine g lyase (METGL), EC 4.4.1.11
   H2O + L_Methionine -> 2_Oxobutanoate + Methanethiol + Ammonium  (cytoplasm)
   Genes: llmg_1776

4. methanethiol diffusion (CH4St)
   Methanethiol [cytoplasm] <-> Methanethiol [extracellular]

5. methionine transaminase (METTA)
   2_Oxoglutarate + H + L_Methionine <-> 4 Methylthio 2 oxobutanoate + L_Glutamate  (cytoplasm)
   Genes: llmg_0066

6. O succinylhomoserine lyase L cysteine (SHSL1), EC 2.5.1.48
   L_Cysteine + O Succinyl L homoserine -> L_Cystathionine + H + Succinate  (cytoplasm)
   Genes: llmg_2181

7. O acetylhomoserine lysase L cysteine (SHSL5)
   O Acetyl L homoserine + L_Cysteine -> Acetate + L_Cystathionine + H  (cytoplasm)
   Genes: llmg_2181

Genes: llmg_2073, llmg_1776, llmg_0066, llmg_1225, llmg_2181